L-arginine biosynthesis in Methylobacterium nodulans (strain LMG 21967 / CNCM I-2342 / ORS 2060)

Class: Amino-acid biosynthesis

Sub-pathway: L-arginine from L-ornithine and carbamoyl phosphate
Step 3 of 3: Argininosuccinate lyase, gene argH (Mnod_7298), UniProt B8ILR2, EC 4.3.2.1
  2-(N(omega)-L-arginino)succinate = fumarate + L-arginine [RHEA:24020]
  Location: Cytoplasm
  Evidence for the pathway: by sequence model

Sub-pathway: N(2)-acetyl-L-ornithine from L-glutamate
Step 2 of 4: Acetylglutamate kinase, gene argB (Mnod_1384), UniProt B8IM39, EC 2.7.2.8
  N-acetyl-L-glutamate + ATP = N-acetyl-L-glutamyl 5-phosphate + ADP [RHEA:14629]
  Location: Cytoplasm
  Evidence for the pathway: by sequence model
